Basic signaling pathways and relevant targets together with their inhibitors associated with endocrine resistance Estrogen receptor alpha (ER) and the growth factors (esp
Headway in resistance to endocrine therapy in breast cancer. YaLi Xu, et al. J Thorac Dis. 2010 Sep;2(3):171-177. PMC3256462, F1

Abbr: TAM, tamoxifen; ER, estrogen receptor; E2, estrogen; EGF, epithelial growth factor; Her-1(EGFR), epithelial growth factor receptor; G, gefitinib; F, fulvestrant (ER down-regulator); AI, aromatase inhibitor; MAPK, mitogen activated protein kinases; H, herceptin; ERK, extracellular signal-regulated kinase; MMP, matrix metalloproteinase; ADAM, a disintegrin and metalloproteinase; AREG, amphiregulin; PI3K, phosphatidylinositol-3-kinase.

Automatic matches of the figure's words to Homo sapiens gene names (unchecked): EGF, ADAM17, TAM, SRC
